a (4S)-4-methylhexanoyl-[acp] (cpd48514) in ModelSEED biochemistry

formula C21H38N3O9PR2S, charge 0; SMILES *[NH2+][C@@H](COP(=O)([O-])OCC(C)(C)[C@@H](O)C(=O)NCCC(=O)NCCSC(=O)CC[C@@H](C)CC)C(*)=O

MetaCyc 4-Methylhexanoyl-ACP

Consumed in:
- NADP + a (4S)-4-methylhexanoyl-[acp] <=> NADPH + H+ + a (2E,4S)-4-methylhex-2-enoyl-[acp] (rxn57683)
- NAD + a (4S)-4-methylhexanoyl-[acp] <=> NADH + H+ + a (2E,4S)-4-methylhex-2-enoyl-[acp] (rxn57798)
- Malonyl-acyl-carrierprotein- + a (4S)-4-methylhexanoyl-[acp] <=> CO2 + ACP + a (6S)-6-methyl-3-oxooctanoyl-[acp] (rxn58084)